One subsystem of iND750, a genome-scale metabolic model of Saccharomyces cerevisiae S288C: 20 reactions and 20 genes.

1. Alanine glyoxylate aminotransferase  irreversible, EC 2.6.1.44
   L-Alanine + Glyoxylate <-> Glycine + Pyruvate  (cytosol)
   Genes: AGX1 [YFL030W]

2. Glycine hydroxymethyltransferase, reversible, EC 2.1.2.1
   L-Serine + 5,6,7,8-Tetrahydrofolate <-> Glycine + H2O + 5,10-Methylenetetrahydrofolate  (cytosol)
   Genes: SHM2 [YLR058C]

3. Glycyl-tRNA synthetase, EC 6.1.1.14
   ATP + Glycine + TRNA(Gly) -> AMP + Glycyl-tRNA(Gly) + Diphosphate  (cytosol)
   Genes: GRS2 [YPR081C] or GRS1 [YBR121C]

4. Glycine hydroxymethyltransferase  reversible  mitochondrial, EC 2.1.2.1
   L-Serine + 5,6,7,8-Tetrahydrofolate <-> Glycine + H2O + 5,10-Methylenetetrahydrofolate  (mitochondria)
   Genes: SHM1 [YBR263W]

5. Glycine cleavage complex  lipoamide   mitochondrial, EC 1.4.4.2
   Glycine + H+ + Lipoamide <-> S aminomethyldihydrolipoamide + CO2  (mitochondria)
   Genes: GCV1 [YDR019C] and GCV2 [YMR189W] and LPD1 [YFL018C] and GCV3 [YAL044C]

6. Glycine cleavage system  lipoamide  irreversible  mitochondrial, EC 2.1.2.10
   S aminomethyldihydrolipoamide + 5,6,7,8-Tetrahydrofolate -> Dihydrolipoamide + 5,10-Methylenetetrahydrofolate + Ammonium  (mitochondria)
   Genes: GCV1 [YDR019C] and GCV2 [YMR189W] and LPD1 [YFL018C] and GCV3 [YAL044C]

7. Glycine cleavage complex  lipoamide   mitochondrial, EC 1.8.1.4
   Dihydrolipoamide + Nicotinamide adenine dinucleotide <-> H+ + Lipoamide + Nicotinamide adenine dinucleotide - reduced  (mitochondria)
   Genes: GCV2 [YMR189W] and GCV1 [YDR019C] and LPD1 [YFL018C] and GCV3 [YAL044C]

8. Glycine cleavage complex  lipoylprotein   mitochondrial, EC 1.4.4.2
   Glycine + H+ + Lipoylprotein <-> S Aminomethyldihydrolipoylprotein + CO2  (mitochondria)
   Genes: GCV2 [YMR189W] and GCV1 [YDR019C] and LPD1 [YFL018C] and GCV3 [YAL044C]

9. Glycine cleavage complex  lipoylprotein  irreversible  mitochondrial, EC 2.1.2.10
   S Aminomethyldihydrolipoylprotein + 5,6,7,8-Tetrahydrofolate -> Dihydrolipolprotein + 5,10-Methylenetetrahydrofolate + Ammonium  (mitochondria)
   Genes: GCV1 [YDR019C] and GCV2 [YMR189W] and LPD1 [YFL018C] and GCV3 [YAL044C]

10. Glycine cleavage complex  lipoylprotein   mitochondrial, EC 1.8.1.4
   Dihydrolipolprotein + Nicotinamide adenine dinucleotide <-> H+ + Lipoylprotein + Nicotinamide adenine dinucleotide - reduced  (mitochondria)
   Genes: GCV2 [YMR189W] and GCV1 [YDR019C] and LPD1 [YFL018C] and GCV3 [YAL044C]

11. Glycine cleavage system  mitochondrial, EC 1.4.4.2, 1.8.1.4, 2.1.2.10
   Glycine + Nicotinamide adenine dinucleotide + 5,6,7,8-Tetrahydrofolate -> CO2 + 5,10-Methylenetetrahydrofolate + Nicotinamide adenine dinucleotide - reduced + Ammonium  (mitochondria)
   Genes: GCV2 [YMR189W] and LPD1 [YFL018C] and GCV1 [YDR019C] and GCV3 [YAL044C]

12. Homoserine dehydrogenase  NADH   irreversible, EC 1.1.1.3
   L-Aspartate 4-semialdehyde + H+ + Nicotinamide adenine dinucleotide - reduced -> L-Homoserine + Nicotinamide adenine dinucleotide  (cytosol)
   Genes: HOM6 [YJR139C]

13. Homoserine kinase, EC 2.7.1.39
   ATP + L-Homoserine -> ADP + H+ + O-Phospho-L-homoserine  (cytosol)
   Genes: THR1 [YHR025W]

14. Homoserine dehydrogenase (NADPH), EC 1.1.1.3
   L-Aspartate 4-semialdehyde + H+ + Nicotinamide adenine dinucleotide phosphate - reduced -> L-Homoserine + Nicotinamide adenine dinucleotide phosphate  (cytosol)
   Genes: HOM6 [YJR139C]

15. Phosphoglycerate dehydrogenase, EC 1.1.1.95
   3-Phospho-D-glycerate + Nicotinamide adenine dinucleotide -> 3-Phosphohydroxypyruvate + H+ + Nicotinamide adenine dinucleotide - reduced  (cytosol)
   Genes: SER3 [YER081W] or SER33 [YIL074C]

16. Phosphoserine transaminase, EC 2.6.1.52
   3-Phosphohydroxypyruvate + L-Glutamate -> 2-Oxoglutarate + O-Phospho-L-serine  (cytosol)
   Genes: SER1 [YOR184W]

17. Phosphoserine phosphatase (L-serine), EC 3.1.3.3
   H2O + O-Phospho-L-serine -> Phosphate + L-Serine  (cytosol)
   Genes: SER2 [YGR208W]

18. Seryl-tRNA synthetase, EC 6.1.1.11
   ATP + L-Serine + TRNA(Ser) -> AMP + Diphosphate + L-Seryl-tRNA(Ser)  (cytosol)
   Genes: DIA4 [YHR011W] or SES1 [YDR023W]

19. Cystathionine beta synthase, EC 4.2.1.22
   L-Homocysteine + L-Serine -> L-Cystathionine + H2O  (cytosol)
   Genes: CYS4 [YGR155W]

20. L-serine deaminase, EC 4.3.1.15, 4.3.1.19, 4.3.1.17
   L-Serine -> Ammonium + Pyruvate  (cytosol)
   Genes: CHA1 [YCL064C] or SDL1 [YIL167W]

Genes: DIA4, SES1, AGX1, CYS4, GCV1, GCV2, LPD1, GCV3, SHM2, SHM1, GRS2, GRS1, HOM6, THR1, SER3, SER33, SER1, SER2, CHA1, SDL1

Subsystem: Glycine and Serine Metabolism